Organism: Homo sapiens
Source: DisGeNet, disease

Members (5):
CALR, ESR1, GCLM, GSTP1, SIRT1

Category: Shared Paranoid Disorder